N-glycan degradation in Mus musculus (Mouse)

Class: Glycan metabolism

Member: Di-N-acetylchitobiase, gene Ctbs, UniProt Q8R242, EC 3.2.1.-
  N,N'-diacetylchitobiose + H2O => 2 N-acetyl-D-glucosamine [RHEA:30671] PMID:18440730, PMID:22465033, PMID:32799730
  alpha-di-N-acetylchitobiose + H2O => N-acetyl-beta-D-glucosamine + N-acetyl-alpha-D-glucosamine [RHEA:85211] PMID:32799730
  alpha-tri-N-acetylchitotriose + H2O => beta-di-N-acetylchitobiose + N-acetyl-alpha-D-glucosamine [RHEA:85207] PMID:32799730
  alpha-tetra-N-acetylchitotetraose + H2O => beta-tri-N-acetylchitotriose + N-acetyl-alpha-D-glucosamine [RHEA:85203] PMID:32799730
  alpha-penta-N-acetylchitopentaose + H2O => beta-tetra-N-acetylchitotetraose + N-acetyl-alpha-D-glucosamine [RHEA:85199] PMID:32799730
  alpha-hexa-N-acetylchitohexaose + H2O => beta-penta-N-acetylchitopentaose + N-acetyl-alpha-D-glucosamine [RHEA:85195] PMID:32799730
  alpha-D-Man-(1->3)-[alpha-D-Man-(1->6)]-beta-D-Man-(1->4)-beta-D-GlcNAc-(1->4)-D-GlcNAc + H2O => alpha-D-Man-(1->3)-[alpha-D-Man-(1->6)]-beta-D-Man-(1->4)-D-GlcNAc + N-acetyl-D-glucosamine [RHEA:84983] PMID:22465033
  Location: Lysosome
  Evidence for the pathway: experimental (PMID:22465033)
Member: Beta-mannosidase, gene Manba, UniProt Q8K2I4, EC 3.2.1.25
  Hydrolysis of terminal, non-reducing beta-D-mannose residues in beta-D-mannosides. PMID:16377659, PMID:30552791
  Location: Lysosome
  Evidence for the pathway: experimental (PMID:16377659)
Member: Mannosyl-oligosaccharide glucosidase, gene Mogs, UniProt Q80UM7, EC 3.2.1.106
  N(4)-(alpha-D-Glc-(1->2)-alpha-D-Glc-(1->3)-alpha-D-Glc-(1->3)-alpha-D-Man-(1->2)-alpha-D-Man-(1->2)-alpha-D-Man-(1->3)-[alpha-D-Man-(1->2)-alpha-D-Man-(1->3)-[alpha-D-Man-(1->2)-alpha-D-Man-(1->6)]-alpha-D-Man-(1->6)]-beta-D-Man-(1->4)-beta-D-GlcNAc-(1->4)-beta-D-GlcNAc)-L-asparaginyl-[protein] + H2O => N(4)-(alpha-D-Glc-(1->3)-alpha-D-Glc-(1->3)-alpha-D-Man-(1->2)-alpha-D-Man-(1->2)-alpha-D-Man-(1->3)-[alpha-D-Man-(1->2)-alpha-D-Man-(1->3)-[alpha-D-Man-(1->2)-alpha-D-Man-(1->6)]-alpha-D-Man-(1->6)]-beta-D-Man-(1->4)-beta-D-GlcNAc-(1->4)-beta-D-GlcNAc)-L-asparaginyl-[protein] + beta-D-glucose [RHEA:55988]
  Regulation: Inhibited by the deoxynojirimycin derivative N-9'-Methoxynonyl-1-Deoxynojirimycin.
  Location: Endoplasmic reticulum membrane; Single-pass type II membrane protein
  Evidence for the pathway: by similarity
